EC 5.1.1.13: aspartate racemase

Reaction catalysed:
- L-aspartate = D-aspartate
Comments:
- Also acts, at half the rate, on L-alanine.
Class: Isomerases (EC 5.-.-.-) > Racemases and epimerases (EC 5.1.-.-) > Acting on amino acids and derivatives (EC 5.1.1.-)
Rhea reactions: L-aspartate = D-aspartate (RHEA:14973)
Cofactors recorded on its proteins: pantetheine 4'-phosphate (1), pyridoxal 5'-phosphate (1)
Pathways recorded on its proteins:
- Antibiotic biosynthesis; bacitracin biosynthesis (1)
- Cell wall biogenesis; peptidoglycan biosynthesis (1)

Swiss-Prot proteins (8 in 8 organisms):
- Anadara broughtonii (Blood clam) (Scapharca broughtonii): P83989
- Bacillus licheniformis: bacC (O68008)
- Enterococcus faecium (Streptococcus faecium): P29079
- Enterococcus faecium (strain Aus0004): EFAU004_01689 (H8L901)
- Escherichia coli (strain B / BL21-DE3): ygeA (A0A140N890)
- Escherichia coli O157:H7: ygeA (A0A0H3JGH6)
- Pyrococcus horikoshii (strain ATCC 700860 / DSM 12428 / JCM 9974 / NBRC 100139 / OT-3): PH0670 (O58403)
- Thermococcus sp. (strain KS-8): O93779
